Relations of Homo sapiens GK in Comparative Toxicogenomics Database, through Pathway Commons
Gene-to-gene relations here were derived automatically, often by joining two papers through a shared chemical. They need not mean that one gene acts on the other.

GK has its expression controlled by GK-AS1 [PMID 33656867]; GK-IT1 [PMID 33656867]; INS [PMID 28628672]; NOG [PMID 27188386]; PPARG [PMID 16197558]; TGFB1 [PMID 30165855].
GK has its state changed by AQP7 [PMID 11972053, 32406909]; AQP9 [PMID 11972053, 19341753, 32406909]; AS3MT [PMID 28537708, 32406909]; CTSL [PMID 23968587, 32406909]; GSTO1 [PMID 16930657, 32406909]; PNP [PMID 12928150, 19248796, 32406909]; SLCO1B1 [PMID 16479312, 32406909].
GK is affected by 17beta-estradiol [PMID 22574217, 30165855]; 2,2',5,5'-tetrachlorobiphenyl [PMID 36804509]; 2,3,7,8-tetrachlorodibenzodioxine [PMID 16611356, 20106945, 21215274, 21496263, 21632981, 28213091 and 1 more]; 3-isobutyl-1-methyl-7H-xanthine [PMID 28628672]; 4,4'-sulfonyldiphenol [PMID 28628672]; 5-aza-2'-deoxycytidine [PMID 19194470]; 8-Br-cAMP [PMID 22079614]; N(alpha)-methyl-L-tryptophan [PMID 31054353]; Resveratrol [PMID 23557933]; aflatoxin B1 [PMID 30157460]; aristolochic acid A [PMID 33212167]; arsenite(3-) [PMID 32406909]; atazanavir sulfate [PMID 33819548]; benzene [PMID 19162166]; benzo[a]pyrene [PMID 19770486, 21715664, 26238291, 27901495, 30157460, 32234424]; benzo[a]pyrene diol epoxide I [PMID 20382639]; benzo[e]pyrene [PMID 30157460]; bisphenol A [PMID 25181051, 29275510, 30903817, 32145629, 33221593]; cadmium atom [PMID 24376830]; cannabidiol [PMID 30096889]; chenodeoxycholic acid [PMID 33819548]; ciglitazone [PMID 16197558]; cisplatin [PMID 27392435]; clorgyline [PMID 19691856]; copper(II) sulfate [PMID 19549813].
GK is affected by crocidolite asbestos [PMID 25757056]; cyclosporin A [PMID 20106945, 21632981, 25562108, 33819548]; deoxycholic acid [PMID 33819548]; dexamethasone [PMID 28628672]; dicrotophos [PMID 28302478]; diuron [PMID 35967413]; dorsomorphin [PMID 27188386]; fenofibrate [PMID 25572481, 32741897]; glycochenodeoxycholic acid [PMID 33819548]; glycocholic acid [PMID 33819548]; glycodeoxycholic acid [PMID 33819548]; hydroquinone [PMID 31256213]; indometacin [PMID 28628672]; irinotecan [PMID 18927307]; isotretinoin [PMID 20436886]; methapyrilene [PMID 30157460]; methyl methanesulfonate [PMID 23649840]; methylmercury chloride [PMID 28001369]; nefazodone [PMID 33819548]; obeticholic acid [PMID 27939613]; paracetamol [PMID 21420995, 33819548]; perfluorododecanoic acid [PMID 23567314]; perfluorohexanesulfonic acid [PMID 23567314]; perfluorooctane-1-sulfonic acid [PMID 21723365, 21984479, 23567314]; perfluorooctanoic acid [PMID 21723365, 23567314, 28511854].
GK is affected by phenobarbital [PMID 19159669, 23091169]; progesterone [PMID 18070364]; silicon dioxide [PMID 25351596]; sulindac sulfide [PMID 16184548]; trichostatin A [PMID 28542535]; urethane [PMID 28818685]; valproic acid [PMID 23179753, 26272509, 27188386, 29501571]; zoledronic acid [PMID 20977926].
GK is in a complex with G3BP1.